Pathway figure: Microplastics (Polystyrene) Exposure Induces Metabolic Changes in the Liver of Rare Minnow (Gobiocypris rarus)
Paper: Microplastics (Polystyrene) Exposure Induces Metabolic Changes in the Liver of Rare Minnow (Gobiocypris rarus). Chunling Wang, et al. Molecules. 2022 Feb;27(3):584. PMC8840292, F6
Possible Homo sapiens genes, matched automatically to the figure's text: ABCD2, ABCD3, DEK, ABCB9, ABCB11, ALK, DDO, MAL, CHIT1, HIBCH, PEPE, TIGAR, ACER2, PSAP, GALT, CERK

Caption: Integrated network of functional interactions between metabolites (represented by their KEGG C-codes) and genes (represented by their abbreviation names) whose levels were affected in rare minnow by MP exposure. Metabolites and genes are connected if they share at least one common KEGG pathway. Increased or decreased metabolite or mRNA abundances (genes) in MP-exposed samples are indicated by red and blue symbols, respectively. Standard names of some relevant metabolites are shown in green.
